Disease: Persistent truncus arteriosus
KEGG disease H01736
Category: Cardiovascular disease

Persistent truncus arteriosus (PTA) is a rare congenital condition in which a solitary arterial trunk arises from the base of the heart and supplies the coronary, pulmonary and systemic arteries. It is recognized as the most severe phenotype of outflow tract defect, and survival into adulthood is dismal without surgery. It is often associated with an unfavorable prognosis because complete surgical repair is not always possible. Mutations in the NKX2-6 gene and GATA6 gene have been found in patients with PTA. The association between truncus arteriosus and chromosome 22q11 deletion is well recognized.

Genes:
* NKX2-6 (NK2 homeobox 6)
* GATA6 (GATA binding protein 6)

Classification:
* Human diseases in ICD-11 classification > 20 Developmental anomalies > Structural developmental anomalies primarily affecting one body system > Structural developmental anomalies of the circulatory system > Structural developmental anomaly of heart or great vessels > LA85  Congenital anomaly of an atrioventricular or ventriculo-arterial connection

Comment:
* See also H01525 22q11.2 deletion syndrome.

Cross-references:
* ICD-11: LA85.4
* MeSH: D014339
* OMIM: 217095

References:
* Heathcote K et al. Common arterial trunk associated with a homeodomain mutation of NKX2.6. Hum Mol Genet 14:585-93 (2005) doi:10.1093/hmg/ddi055
* Kodo K et al. GATA6 mutations cause human cardiac outflow tract defects by disrupting semaphorin-plexin signaling. Proc Natl Acad Sci U S A 106:13933-8 (2009) doi:10.1073/pnas.0904744106
* McElhinney DB et al. Chromosome 22q11 deletion in patients with truncus arteriosus. Pediatr Cardiol 24:569-73 (2003) doi:10.1007/s00246-003-0441-3
* Ruan W et al. Surgical correction of persistent truncus arteriosus on a 33-year-old male with unilateral pulmonary hypertension from migration of pulmonary artery band. J Cardiothorac Surg 11:39 (2016) doi:10.1186/s13019-016-0435-x
